Fermt3 (MGI:MGI:2147790)
Organism: Mus musculus
Type: Gene Ontology causal activity model

Other statements:
- Fermt3 (located in podosome (part of macrophage)) [direct assay: PMID 16876785]
- Fermt3 (located in podosome (part of myeloid dendritic cell)) [direct assay: PMID 16876785]